L-glutamine biosynthesis II (tRNA-dependent) (PWY-5921)

Organism: Pseudomonas aeruginosa PAO1
Source: PAMDB

Proteins:
Galactitol-specific phosphotransferase enzyme IIB component (gatB, PA4484); Galactitol-specific phosphotransferase enzyme IIA component (gatA, PA4483); Galactitol permease IIC component (gatC, PA4482)

Metabolites:
H2O; L-glutamine; phosphate; ADP; H+; ATP; L-glutamate; AMP; diphosphate